Organism: Homo sapiens

Regulation collected from pathway and interaction resources:
Binding partners, no direction known: [this gene product] [HINT, HPRD; PMID 10713113, 37839702, 6401713, 9214289]

Intercellular roles and location: intracellular

Target: IVD
Identifier: P26440
Protein name: Isovaleryl-CoA dehydrogenase, mitochondrial